A lipid-related gene of Homo sapiens (LIPID MAPS Proteome Database).

Summary: This gene encodes a member of the oxysterol-binding protein (OSBP) family, a group of intracellular lipid receptors. Most members contain an N-terminal pleckstrin homology domain and a highly conserved C-terminal OSBP-like sterol-binding domain, although the encoded protein contains only the sterol-binding domain. In vitro studies have shown that the encoded protein can bind strongly to phosphatic acid and weakly to phosphatidylinositol 3-phosphate, but cannot bind to 25-hydroxycholesterol. The protein associates with the Golgi apparatus. Transcript variants encoding different isoforms have been described. [provided by RefSeq, Sep 2014]
Function: Binds phospholipids; exhibits strong binding to phosphatidic acid and weak binding to phosphatidylinositol 3- phosphate.
Similarity: Belongs to the OSBP family.
Tissue Specificity: Widely expressed.
GO function: cholesterol binding (IDA)
GO process: lipid transport (IEA)
Domains: Oxysterol-binding protein; Oxysterol-binding protein, conserved site

The entry described above is OSBPL2, oxysterol binding protein-like 2 (Homo sapiens).